PPM1E (protein phosphatase, Mg2+/Mn2+ dependent, 1E)
Signalling relations curated in SPIKE. Organism: Homo sapiens.

Downstream: PPM1E inhibits (-) PAK1 by dephosphorylation [Koh 2002, PMID 11864573]
Interacts with: DISC1 (Y2H) [PMID 17043677, 17145710]